# SARS coronavirus spike glycoprotein
KEGG ortholog K24152
Symbol: S

## Pathways
- Viral genome structure (map03230)
- Virion - Coronavirus (map03262)
- Coronavirus disease - COVID-19 (map05171)

## Networks
- SARS coronavirus 2 (SARS-CoV-2) (nt06171)
- Complement cascade (nt06513)
- SARS-CoV-2 S to AngII-AT1R-NOX2 signaling pathway (N01307)
- SARS-CoV-2 S to lectin pathway of complement cascade (N01312)
- SARS-CoV-2 S to classical pathway of complement cascade (N01314)
- SARS-CoV-2 S/N to lectin pathway of coagulation cascade (N01316)

## Functional classification
- KEGG Orthology (KO) > Brite Hierarchies > Viral protein families > Viral proteins
- KEGG Orthology (KO) > Brite Hierarchies > Viral protein families > Viral fusion proteins
- Viral proteins > +ssRNA viruses > Coronavirus
- Viral fusion proteins > Class I fusion proteins > Coronaviridae
- Virus entry [br03220.html] > Viral entry protein - human receptor protein interactions

## References
- Rota PA et al. Characterization of a novel coronavirus associated with severe acute respiratory syndrome. Science 300:1394-9 (2003) doi:10.1126/science.1085952
- Li W et al. Angiotensin-converting enzyme 2 is a functional receptor for the SARS coronavirus. Nature 426:450-4 (2003) doi:10.1038/nature02145
- Wu F et al. A new coronavirus associated with human respiratory disease in China. Nature 579:265-269 (2020) doi:10.1038/s41586-020-2008-3
- Hoffmann M et al. SARS-CoV-2 Cell Entry Depends on ACE2 and TMPRSS2 and Is Blocked by a Clinically Proven Protease Inhibitor. Cell 181:271-280.e8 (2020) doi:10.1016/j.cell.2020.02.052
